Pathway figure: Interaction between the Cockayne syndrome B and p53 proteins: implications for aging
Paper: Interaction between the Cockayne syndrome B and p53 proteins: implications for aging. Mattia Frontini, et al. Aging (Albany NY). 2012 Feb;4(2):89-97. PMC3314171, Figure 1

Caption: Hypoxic stress is known to up regulate both the HIF-1 controlled response and the antagonistic p53 response [A]. Sustained p53 activity results in cell demise by promoting the transcription of cell cycle arrest genes, such as p21 and apoptosis-inducing genes, such as Bax [B]. Alternatively, HIF-1 can prevent cell death by promoting the transcription of genes that determine adaptive responses and cell survival [C]. We have previously showed that CSB, which is also induced by hypoxia [D], interacts with p53 and therefore releases the limiting co-factor p300 from p53. By doing so, CSB negatively modulates the transactivation activity of p53 and up regulates the transactivation of other transcription factor related pathways (in the specific the HIF-1 dependent pathway) therefore re-equilibrating the physiological response toward cell proliferation and survival instead of cell cycle arrest and cell death. [E] Recently we have discovered that CSB drives p53 to ubiquitination/degradation, in an Mdm2 dependent fashion, therefore down regulating the cellular levels of p53. CSB is part of a feedback loop where its expression is induced by p53 itself [F]. This mechanism helps the cell to find a reasonable equilibrium between the transient up regulation of the p53 response, aimed to temporarily arrest the cell cycle and potentiate the DNA repair mechanism, and its down modulation in order not to reach the point of no-return that would trigger apoptosis. Others have established that after genotoxic stress (UV, oxidative stress) CSB is also recruited to DNA damaged sites [G], we propose a model in which CSB, besides acting in DNA repair, may act as a sort of dosimeter in order to modulate either the transcriptional activity of p53 (p53-p300 interaction) or its degradation. Indeed, high levels of DNA damage would sequester CSB at the damaged sites thus blocking its function in the down modulation of p53 activity and degradation. Parallel recruitment of p300 by CSB favors the accessibility of the damaged site to the repairosome and potentially inhibits the transcription (at least the p300 related) contributing to the transient shut down of the transcription in response to DNA damage. [H] Finally, the interaction CSB/p53 has been suggested also to play a role in metaphase fragility. p53 inhibits CSB-processivity affecting chromatin condensation of highly structured genes, such as U1, U2 and 5S, resulting in metaphase fragility [I]. We propose an alternative hypothesis, where CSB might favor chromatin condensation on these sites by disturbing p300/p53 interaction and chromatin acetylation.
